Reaction: (2Z,4E)-2-hydroxy-5-methyl-6-oxohexa-2,4-dienoate + H2O = H(+) + formate + (2Z)-2-hydroxyhexa-2,5-dienoate
Mass and charge balanced.
Compounds:
- (2Z,4E)-2-hydroxy-5-methyl-6-oxohexa-2,4-dienoate (MNXM1370836; chebi:142983), C7H7O4, charge -1, SMILES C/C(C=O)=C\C=C(/O)C(=O)[O-]
- H2O (WATER; mnx:WATER), H2O, charge 0, SMILES [H]O[H]
- H(+) (MNXM1; mnx:PROTON), H, charge 1, SMILES [H+]
- formate (MNXM39; chebi:15740), CHO2, charge -1, SMILES [H]C(=O)[O-]
- (2Z)-2-hydroxyhexa-2,5-dienoate (MNXM819493; metacycM:CPD-22385), C6H7O3, charge -1, SMILES C=CC/C=C(\O)C(=O)[O-]

The same reaction in each source database:
- MetaCyc: (2Z,4E)-2-hydroxy-5-methyl-6-oxohexa-2,4-dienoate + H2O => (2Z)-2-hydroxyhexa-2,5-dienoate + formate + H+

Names: 2-hydroxy-6-oxohepta-2,4-dienoate hydrolase
EC numbers: 3.7.1.25 (2-hydroxy-6-oxohepta-2,4-dienoate hydrolase)
Source identifiers: MetaCyc RXN-20763
MetaNetX MNXR165068
